Pathway figure: Indirect regulation of immune responses by tumor cell–intrinsic OTUB1
Paper: Targeting the OTU family: a core therapeutic strategy for reshaping the immunosuppressive microenvironment and reversing drug resistance in HCC by coordinating the autophagy-ferroptosis balance. Pengcheng Zhao, et al. Cell Death Discov. 2026;12(NA). PMC13287590, F4
Possible Homo sapiens genes, matched automatically to the figure's text: IFNG, CD86, CCL2, CD80, OTUB1

Caption: This schematic provides a holistic overview of the complex interaction network between cancer cells and different types of immune cells within the tumor microenvironment (TME), highlighting the dynamic balance between immune activation and immune escape. The core processes include: (1) Immune Activation Pathway: Dendritic cells (DCs) present antigen via MHC-I and provide co-stimulatory signals (e.g., CD80/CD86), while secreting cytokines such as IL-12, which collectively activate CD8⁺ T cells; the activated CD8⁺ T cells then recognize and attack cancer cells by releasing effector molecules like IFN-γ. (2) Immune Escape Mechanisms: Cancer cells evade T cell recognition by downregulating MHC-I expression, among other strategies, and recruit immunosuppressive cells such as M2-type macrophages and regulatory T cells (Tregs). These inhibitory immune cells contribute to an immunosuppressive microenvironment by secreting factors including CCL2, IL-6, and IL-10, thereby dampening the antitumor immune response and promoting tumor growth
